Beta-arrestin: a signaling molecule and potential therapeutic target for heart failure
β-arrestin: a signaling molecule and potential therapeutic target for heart failure. Nabila Noor, et al. J Mol Cell Cardiol. ;51(4):534-541. PMC3063861, F4

GPCR can preferentially activate various signaling mechanisms following ligand stimulation. A) Binding of a biased ligand (purple: β arrestin bias; blue: G-protein bias), to an unbiased receptor results in a biased response activating either G-protein mediated or β-arrestin pathway. B) Similarly, binding of an unbiased ligand to the biased receptor (β-arrestin-biased in purple or G protein-biased in blue) also results in a biased response (Reproduced with permission from Ref []).

Candidate Homo sapiens genes, from OCR of the figure and alias matching: GRK7, GRK6, GRK1, GRK5, GRK3, GRK2, GRK4
